Rasgrf1: innate immunity interactions
Curated in InnateDB. Organism: Mus musculus.

Complex of 3 interactors (physical association). anti bait coimmunoprecipitation, macrophage, bone marrow-derived macrophage, PMID 25267792